BTN2A2 (butyrophilin, subfamily 2, member A2)
Signalling relations curated in SPIKE. Organism: Homo sapiens.

- Interacts with: CCSER2 (Y2H) [PMID 16169070]